Candidate Homo sapiens genes, from OCR of the figure and alias matching: TRPM7, APC, TG, STIM1, ORAI1

Caption: Signaling pathway from TCR engagement to gene expression in nucleus. Major ion channel types are color coordinated according to ion selectivity, Orai1 (red), Kv1.3 and KCa3.1 (green), cation non-selective TRPM7 and IP3R channels (orange), and Clswell (violet). Dots and arrows correspond to ions and fluxes with the same color code. STIM1 is shown (gray) with a Ca2+ ion bound to its EF-hand within the ER lumen under basal conditions with the ER Ca2+ store filled. Ion channels and functions include (clockwise from right): Kv1.3 maintains the resting membrane potential and participates in RVD; Clswell triggers RVD by opening in response to cell swelling; KCa3.1 hyperpolarizes the membrane potential when cytosolic Ca2+ rises; Orai1 embodies the pore-forming subunit of the CRAC channel and is activated by STIM1 following ER Ca2+ store depletion (dotted line); TRPM7, activated by PIP2 and inhibited by Mg2+ inside, may regulate Mg2+ homeostasis in the cell. Proximal signaling events inside the cell following presentation of antigen include the following (counterclockwise from top right): TCR engagement of peptide–MHC, activation of tyrosine kinases (TK: Lck, Fyn, and ZAP-70), and phospholipase-C-γ (PLCγ), resulting in the cleavage of PIP2 to generate the second messengers IP3 and DAG; IP3-induced Ca2+ release; depletion-induced mobilization of STIM1 and activation of Ca2+ influx through Orai1 subunits. Post-Ca2+ events include activation of KCa3.1 via prebound CaM, activation of calcineurin via CaM, accumulation of dephosphorylated NFAT subunits in the nucleus, binding to DNA promoter regions, and altered gene expression. Functionally significant changes in ion channel expression and Ca2+signaling are indicated by arrows corresponding to changes during acute and chronic activation. TCR, T-cell receptor; STIM, stromal interacting molecule; RVD, regulatory volume decrease; Clswell, swelling-activated Cl− current; PIP, phosphatidylinositol 4,5-bisphosphate; MHC, major histocompatibility complex; DAG, diacylglycerol; CaM, calmodulin.
Paper: The functional network of ion channels in T lymphocytes. Michael D. Cahalan, et al. Immunol Rev. ;231(1):59-87. PMC3133616, Fig. 4
Pathway figure: Functional network of ion channels in T lymphocytes
